Pathway figure: RNAi pathways in Drosophila
Paper: The evolution of RNAi as a defence against viruses and transposable elements. Darren J. Obbard, et al. Philos Trans R Soc Lond B Biol Sci. 2009 Jan 12;364(1513):99-115. PMC2592633, F1
Possible Homo sapiens genes, matched automatically to the figure's text: AGO3, DROSHA, MAEL, AGO2, AGO1

Caption: RNAi pathways in Drosophila. (a) The antiviral siRNA pathway. Dicer-2 cuts dsRNA into siRNAs, which are loaded into an Argonaute-containing RISC that targets RNA for degradation. (b) The miRNA pathway. Primary miRNAs are transcribed from the genome, processed by Drosha and Dicer-1 into mature miRNAs. These are loaded into the Argonaute-containing effector complex (RISC), which binds mRNAs and recruits additional factors to inhibit translation. (c) The ‘ping-pong’ model of TE silencing in the Drosophila germ line. Aubergine and Argonaute-3 (Piwi family Argonautes) alternately cleave sense (red) and antisense (blue) transcripts from TEs, guided by piRNAs generated in the other half of the cycle. Cleavage both inactivates the transcript and generates the 5′ end of a new piRNA. The new piRNA-precursor is bound by the partner Piwi family member and the 3′ end degraded and then modified by the addition of a methyl group (Me). The nuclear localization of Piwi suggests that it might mediate heterochromatin assembly (). It is unknown how this occurs, but one possibility is that the active Piwi complex binds nascent TE transcripts to recruit heterochromatin factors (). Recently, a fourth pathway has been identified, which targets TE transcripts in both the soma and the germ line, using Dcr-2 and Ago-2 from the antiviral pathway, but Loqs from the miRNA pathway (; ).
